Pathway figure: Pyruvate dehydrogenase kinase (PDK) in immune cell metabolism
Paper: Loss of metabolic flexibility as a result of overexpression of pyruvate dehydrogenase kinases in muscle, liver and the immune system: Therapeutic targets in metabolic diseases. Jae‐Han Jeon, et al. J Diabetes Investig. 2021 Jan;12(1):21-31. PMC7779278, Figure 3
Text mining of the figure suggests these Homo sapiens genes: CD80, CD86, CD36, ACY1, PDC, HIF1A, CD4

Caption: The role of pyruvate dehydrogenase kinase (PDK) in immune cell metabolism. (a) Enhancement in PDK activity increases aerobic M1 (M1 macrophage), CD8+ T cells and CD4+ T cells (T‐helper 1 or T‐helper 17 cells), which facilitates pyruvate conversion to lactate during activation. (b) In contrast, PDK activities in M2 (M2 macrophage) and regulatory T cells are relatively suppressed, which favors oxidative phosphorylation over the glycolysis pathway. Acetyl‐CoA, acetyl coenzyme A; ARE, adenylate‐uridylate‐rich elements; CD36, cluster of differentiation 36; GLUT4, glucose transporter 4; HIF1α, hypoxia‐inducible factor‐1α; IFNγ, interferon‐gamma; LDH, lactate dehydrogenase; LPS, lipopolysaccharide; PDC, pyruvate dehydrogenase complex ; ROS, reactive oxygen species; TCA, tricarboxylic acid cycle.
